CENPT-CENPW complex
Homo sapiens, CORUM

Synonyms: CENP-T-W complex
Functions: DNA binding; chromosome segregation; kinetochore assembly
Cell line: HeLa cells
Purification: molecular sieving
Reference: PMID 22304917

Subunits (2):
- CENPT (centromere protein T): Centromere protein T
- CENPW (centromere protein W): Centromere protein W
